Left side:
- N(6)-[(S)-lactoyl]-L-lysyl-[protein]: GENERIC:19466; reactive part N(6)-[(S)-lactoyl]-L-lysine residue (CHEBI:231527)
- NAD(+) [NAD(1−)]: CHEBI:57540; formula C21H26N7O14P2, charge -1; SMILES NC(=O)c1ccc[n+]([C@@H]2O[C@H](COP(=O)([O-])OP(=O)([O-])OC[C@H]3O[C@@H](n4cnc5c(N)ncnc54)[C@H](O)[C@@H]3O)[C@@H](O)[C@H]2O)c1
- H2O [water]: CHEBI:15377; formula H2O, charge 0; SMILES O
Right side:
- 2''-O-(S)-lactoyl-ADP-D-ribose [2''-O-(S)-lactoyl-ADP-D-ribose(2−)]: CHEBI:231484; formula C18H25N5O16P2, charge -2; SMILES C[C@H](O)C(=O)O[C@H]1C(O)O[C@H](COP(=O)([O-])OP(=O)([O-])OC[C@H]2O[C@@H](n3cnc4c(N)ncnc43)[C@H](O)[C@@H]2O)[C@H]1O
- nicotinamide: CHEBI:17154; formula C6H6N2O, charge 0; SMILES NC(=O)c1cccnc1
- L-lysyl-[protein]: GENERIC:9752; reactive part L-lysine residue (CHEBI:29969)
Reaction SMILES (left to right): *N[C@@H](CCCCNC(=O)[C@H](C)O)C(*)=O.NC(=O)C1=CC=C[N+]([C@@H]2O[C@H](COP(=O)([O-])OP(=O)([O-])OC[C@H]3O[C@@H](N4C=NC5=C4N=CN=C5N)[C@H](O)[C@@H]3O)[C@@H](O)[C@H]2O)=C1.[H]O[H]>>C[C@H](O)C(=O)O[C@H]1C(O)O[C@H](COP(=O)([O-])OP(=O)([O-])OC[C@H]2O[C@@H](N3/C=N\C4=C(N)N=CN=C43)[C@H](O)[C@@H]2O)[C@H]1O.NC(=O)C1=CC=CN=C1.*N[C@@H](CCCC[NH3+])C(*)=O
Status: approved, chemically balanced.

Enzymes curated in Swiss-Prot (6 proteins, 4 organisms):
- Escherichia coli (strain K12): cobB, NAD-dependent protein deacylase (P75960; physiological direction left-to-right; experimental; PMID:36333310)
- Homo sapiens (Human): SIRT1, NAD-dependent protein deacetylase sirtuin-1 (Q96EB6; physiological direction left-to-right; experimental; PMID:38512451); SIRT3, NAD-dependent protein deacetylase sirtuin-3, mitochondrial (Q9NTG7; physiological direction left-to-right; experimental; PMID:36896611, PMID:37720100)
- Mus musculus (Mouse): Sirt3, NAD-dependent protein deacetylase sirtuin-3 (Q8R104; physiological direction left-to-right; by similarity); Sirt1, NAD-dependent protein deacetylase sirtuin-1 (Q923E4; physiological direction left-to-right; by similarity)
- Rattus norvegicus (Rat): Sirt1, NAD-dependent protein deacetylase sirtuin-1 (A0A0G2JZ79; physiological direction left-to-right; by similarity)

Literature: PMID:37720100, PMID:36333310, PMID:36896611, PMID:38512451

These participants make up RHEA:80287: N(6)-[(S)-lactoyl]-L-lysyl-[protein] + NAD(+) + H2O = 2''-O-(S)-lactoyl-ADP-D-ribose + nicotinamide + L-lysyl-[protein]
Gene Ontology function: GO:0141208 NAD-dependent protein lysine delactylase activity
